A biochemical reaction

## Equation
Indole-3-acetaldehyde oxime + L-Cysteine + NADPH + Oxygen + H+ <=> S-(Indolylmethylthiohydroximoyl)-L-cysteine + NADP+ + 2 H2O

## Compounds
* H2O (C00001, H2O)
* NADPH (C00005, C21H30N7O17P3)
* NADP+ (C00006, C21H29N7O17P3)
* Oxygen (C00007, O2)
* H+ (C00080, H)
* L-Cysteine (C00097, C3H7NO2S)
* Indole-3-acetaldehyde oxime (C02937, C10H10N2O)
* S-(Indolylmethylthiohydroximoyl)-L-cysteine (C16518, C13H15N3O3S)

## Substrate-product pairs
* NADPH / NADP+ (RC00001)
* L-Cysteine / S-(Indolylmethylthiohydroximoyl)-L-cysteine (RC01705)
* Indole-3-acetaldehyde oxime / S-(Indolylmethylthiohydroximoyl)-L-cysteine (RC02210)

## Pathways
* Tryptophan metabolism (map00380)
* Glucosinolate biosynthesis (map00966)
* Metabolic pathways (map01100)
* Biosynthesis of secondary metabolites (map01110)
* 2-Oxocarboxylic acid metabolism (map01210)

## Modules
* Glucosinolate biosynthesis, tryptophan => glucobrassicin (M00370)

Name of this reaction: indole-3-acetaldehyde-oxime,NADPH:oxidoreductase
KEGG reaction R08168

## Enzymes
* aromatic aldoxime N-monooxygenase (EC 1.14.14.45)

## Orthologs
* aromatic aldoxime N-monooxygenase (CYP83B1, K11818): Arabidopsis CYP83B1

## Comment
* two-step reaction (see R08607+R08608)
